ACTA2 (Homo sapiens): relations recorded in Comparative Toxicogenomics Database
Gene-to-gene relations here were derived automatically, often by joining two papers through a shared chemical. They need not mean that one gene acts on the other.

ACTA2 controls expression of COL1A1 [PMID 27477297]; FN1 [PMID 27477297].
ACTA2 has its expression controlled by AGT; AHR [PMID 27697457]; AKR1B1; AKT1 [PMID 31348943]; BMP4; BMP7 [PMID 20696222]; C3; CASR [PMID 19781536]; CAT [PMID 21854796]; CD44; CMA1 [PMID 19969051]; CTNNB1 [PMID 33131013, 35115509]; DDIT3 [PMID 38282657]; DKK1 [PMID 29163160]; EZH2 [PMID 26934322]; FOSL1 [PMID 35499148]; GREM1 [PMID 22525892]; HIF1A [PMID 26781174]; HMGB1; HPGD [PMID 35817254]; HSPA5 [PMID 33241020]; IGF1 [PMID 17908691]; IL6 [PMID 31128153]; INS [PMID 26435214, 26739621, 26806094, 29535048]; ITGAV [PMID 31932644].
ACTA2 has its expression controlled by KL [PMID 35123992]; MAPK14 [PMID 21829520]; MEG3 [PMID 33547861]; MEG8 [PMID 38282657]; MIR17 [PMID 34364922]; MIR191 [PMID 29277653]; MIR200C [PMID 29113749]; MIR21 [PMID 30201452]; MIR30A [PMID 37543170]; MIR34C [PMID 35499148]; MRTFA [PMID 23517783]; NFE2L2 [PMID 27477297, 30317545, 32097614]; NLRC5 [PMID 26806094]; NOG [PMID 27188386]; NOTCH1 [PMID 18239137, 31348943]; NR1I2 [PMID 22790967]; PKM [PMID 25707573]; PML [PMID 32240679]; POSTN [PMID 33010222]; RHOA [PMID 23517783]; RNF4 [PMID 32240679]; SHH [PMID 33070227]; SIRT1 [PMID 26435214]; SIRT3 [PMID 30502394]; SMAD2 [PMID 35543154].
ACTA2 has its expression controlled by SMAD3 [PMID 35543154]; SNAI1 [PMID 20348013, 37543170]; SPRY1 [PMID 30201452]; SULF1 [PMID 29673857]; TGFB1 [PMID 18607632, 20696222, 21829520, 26685284, 29113749, 33010222 and 3 more]; TGFB2; UBE2I [PMID 32240679]; VDR [PMID 20043299]; YWHAH [PMID 33131013]; ZEB2 [PMID 31348943].
ACTA2 has its state changed by TGFB1.
ACTA2 is affected by (-)-citrinin [PMID 29673704]; (-)-demecolcine [PMID 23649840]; (R)-amygdalin [PMID 36457260]; 1,1-bis(2-aminoethyl)-2-hydroxy-3-oxotriazane [PMID 19238344]; 2,3,7,8-tetrachlorodibenzodioxine [PMID 16922920, 20959002, 26290441, 26860701, 27697457, 34747641]; 2,6-di-tert-butyl-4-methylphenol [PMID 16757516]; 2-(2-amino-3-methoxyphenyl)chromen-4-one [PMID 31071512]; 2-methylcholine [PMID 21179406]; 20-HETE [PMID 36368619]; 27-Hydroxycholesterol [PMID 33131013]; 3-cyanoalanine [PMID 28157488]; 3-isobutyl-1-methyl-7H-xanthine [PMID 26435214, 26739621, 26806094, 29535048]; 3-methyladenine [PMID 30677399]; 4-hydroxyhexenal [PMID 28760545]; 4-phenylbutyric acid [PMID 30481203]; 5-aza-2'-deoxycytidine [PMID 23300844, 36066426]; 5-azacytidine [PMID 22841775]; AICA ribonucleotide [PMID 27688165]; AM-251 [PMID 27936102]; ATP [PMID 32721574]; Ammothamnine [PMID 33241020]; Arsenic Trioxide [PMID 24762191, 30317545, 30677399, 32240679, 35276128]; BKM120 [PMID 36139627]; Bisphenol B [PMID 34186270]; CGP 52608 [PMID 28238834].
ACTA2 is affected by Copper [PMID 24690739]; DDE [PMID 25386960, 27589886]; Dasatinib [PMID 20579391]; Delta(9)-tetrahydrocannabinol [PMID 29691375]; GW 9662 [PMID 34153405]; Gamabufogenin [PMID 33010222]; Glucose [PMID 20060012, 21829520, 26045780, 29163160, 35961541]; Honokiol [PMID 21265825, 32032644]; ICI 118551 [PMID 21603974]; Icaritin [PMID 34153405]; L-ascorbic acid [PMID 17053324, 18607632, 27381660]; LY-2157299 [PMID 35366062]; LY294002 [PMID 33895847]; ML-7 [PMID 11591817]; N-acetyl-1,4-benzoquinone imine [PMID 28286204, 29355602]; N-acetyl-L-cysteine [PMID 16757516, 33131013]; NS-398 [PMID 27697457]; Pachymic acid [PMID 28578904]; Pentoxifylline [PMID 18207697]; Radon [PMID 32949624]; Resveratrol [PMID 9581680, 20797428, 23262250, 23815229, 25707573, 26934322 and 2 more]; Ro 31-8220 [PMID 16757516]; SB 203580 [PMID 11591817, 21712382, 28694203, 29673704, 31071512]; SB-202190 [PMID 31285260]; Shikonin [PMID 25591861].
ACTA2 is affected by Sinomenine [PMID 37436133]; Tanshinone I [PMID 32097614]; Trolox [PMID 16757516]; U0126 [PMID 17596522, 29673704, 32441858]; Vitamin E [PMID 19244175]; Y-27632 [PMID 23517783]; aconitic acid [PMID 38282657]; acteoside [PMID 33522686]; aflatoxin B1 [PMID 20106945, 21632981, 21641981, 27153756]; aldosterone [PMID 17596522, 25204689]; all-trans-retinoic acid [PMID 11675954, 12969142, 16224062, 17053324, 17069765, 17151820 and 5 more]; alpha-mangostin [PMID 30502394]; amiodarone [PMID 31071512]; andrographolide [PMID 29355602, 31128153]; arecoline [PMID 32441858]; aristolochic acid A [PMID 22525892, 25663515, 31048001, 37084829]; aristolochic acids [PMID 20696222]; arsenic trichloride [PMID 21854796]; artesunate [PMID 30551460]; atrazine [PMID 22378314]; aucubin [PMID 35961541]; azithromycin [PMID 36581200]; baicalein [PMID 30201452]; benzene [PMID 20036648]; benzo[a]pyrene [PMID 20064835, 20106945, 21632981, 22228805, 22316170, 22581694 and 3 more].
ACTA2 is affected by benzo[a]pyrene diol epoxide I [PMID 26238291]; beryllium sulfate [PMID 16314022]; bis(2-chloroethyl) sulfide [PMID 25102026]; bis(2-ethylhexyl) phthalate [PMID 31163220]; bisphenol A [PMID 25181051, 25862758, 26063408, 26794494, 27685785, 28947387 and 9 more]; bleomycin A2 [PMID 14609568, 17177178, 21381050, 23656969, 25582705, 25648892 and 18 more]; boric acid [PMID 25637568]; cadmium atom [PMID 22884995]; cadmium dichloride [PMID 28341147]; calcitriol [PMID 16051482, 20043299, 21592394]; captopril [PMID 31181250, 33007385]; celastrol [PMID 29789558]; chlorothalonil [PMID 32289622]; chromium(6+) [PMID 27323401]; ciglitazone [PMID 18162602]; cisplatin [PMID 23300844, 27392435, 31612257]; cobalt dichloride [PMID 22343435]; colforsin daropate hydrochloride [PMID 21603974]; copper(II) sulfate [PMID 19549813]; crocidolite asbestos [PMID 22573546, 24160326, 28056339]; cyclosporin A [PMID 22343435, 27989131, 34681664]; cytochalasin D [PMID 23517783]; desferrioxamine B [PMID 20338187, 30551460]; desipramine [PMID 34969174]; dexamethasone [PMID 26435214, 26739621, 26806094, 29535048].
ACTA2 is affected by diacetylmonoxime [PMID 11591817]; diallyl trisulfide [PMID 28157488]; dibenziodolium [PMID 30502394]; dicrotophos [PMID 28302478]; diethylstilbestrol [PMID 36621641]; dimethyl sulfoxide [PMID 35366062]; diminazene diaceturate [PMID 29977014]; dioxygen [PMID 16617452, 22363622, 23517783, 28157488, 35123992]; disodium selenite [PMID 16757516]; disulfiram [PMID 24690739]; dorsomorphin [PMID 27188386, 37308028]; doxorubicin [PMID 29803840]; ebselen [PMID 16757516]; entinostat [PMID 26272509, 27188386]; eplerenone [PMID 17596522]; ergosta-4,6,8(14),22-tetraen-3-one [PMID 28578904]; ethyl methanesulfonate [PMID 23649840]; fenofibrate [PMID 32613381]; folic acid [PMID 17320366, 34742744, 36354958]; formaldehyde [PMID 23649840]; formoterol fumarate [PMID 21603974]; genistein [PMID 20884965, 22228119]; glycyrrhizinic acid [PMID 33522686]; goralatide [PMID 31181250, 33007385]; guggulsterone [PMID 35123992].
ACTA2 is affected by heptachlor [PMID 30719927]; hexadecanoic acid [PMID 26187275]; hyaluronic acid [PMID 31285260]; isorhamnetin [PMID 27151496]; ivermectin [PMID 32959892]; jaspamide [PMID 23517783]; kaempferol [PMID 37308028]; ketamine [PMID 28331066]; lamivudine [PMID 11738102]; lapatinib [PMID 26643609]; leukotriene B4 [PMID 27697457]; lipopolysaccharide [PMID 31935363]; lithocholic acid [PMID 20043299]; losartan [PMID 28578904, 33007385]; lovastatin [PMID 22129737]; lucanthone [PMID 21148553]; luteolin [PMID 37308028]; mercaptoethanol [PMID 17053324]; methotrexate [PMID 27605418, 31170432]; methyl methanesulfonate [PMID 23649840]; methylmercury chloride [PMID 26272509, 27188386, 34089799]; nickel atom [PMID 19781536, 24768652, 25583101]; nickel dichloride [PMID 30055191]; niclosamide [PMID 25174399, 26643609, 35115509, 36870549]; nocodazole [PMID 31170432].
ACTA2 is affected by ochratoxin A [PMID 16622519, 29673704, 32617660, 33543323, 34676619, 35543154]; okadaic acid [PMID 31115591]; oleic acid [PMID 26187275, 32918399]; ouabain [PMID 17268060]; ozone [PMID 29791759]; paclitaxel [PMID 31170432]; panobinostat [PMID 30481203]; paracetamol [PMID 18544908, 22230336, 28286204, 29246445, 29355602]; paraquat [PMID 17215068, 19969051, 24893116, 25304964, 25873302, 25945502 and 17 more]; phenethyl isothiocyanate [PMID 26678675]; phenobarbital [PMID 19159669]; phenylmercury acetate [PMID 26272509, 27188386]; pioglitazone [PMID 32613381]; pirfenidone [PMID 24706986, 28091615]; probucol [PMID 22129737]; progesterone [PMID 18037150, 20864642, 21540246, 23018184]; propanal [PMID 26079696]; prostaglandin E2 [PMID 27697457]; quartz [PMID 27381660, 35499148, 36053221, 36868510, 37399107]; quercetin [PMID 9581680, 15670774, 18624906, 19440933, 21632981, 22871832 and 3 more]; ridaforolimus [PMID 32949624]; rotenone [PMID 17596522]; saroglitazar [PMID 32613381]; silicon dioxide [PMID 25895662, 29113749, 30391304, 30658076, 31028789, 31181250 and 16 more]; simvastatin [PMID 15677772].
ACTA2 is affected by sirolimus [PMID 17908691]; sodium arsenite [PMID 19095001, 19615344, 20308225, 21134390, 25199682, 26438402 and 4 more]; sorbinil [PMID 28137510]; sotorasib [PMID 36139627]; sulforaphane; sunitinib [PMID 24321339, 31533062]; talmapimod [PMID 33131013]; taurine [PMID 30677399]; testosterone [PMID 21592394, 27866977]; tetrachloromethane [PMID 17640975, 18207697]; tetramethylpyrazine [PMID 27477297]; thapsigargin [PMID 22378314, 29453283]; theophylline [PMID 16430859]; thioacetamide [PMID 11172339, 11682029, 12085344, 12175628, 12891558, 14739098 and 22 more]; thymidine [PMID 31170432]; thymoquinone [PMID 27688165, 31935363]; trametinib [PMID 36139627]; trans-methylferulate [PMID 30543783]; triadimefon [PMID 26705709]; trichostatin A [PMID 26272509, 27188386]; triclosan [PMID 34681664]; troglitazone [PMID 18162602]; tunicamycin [PMID 22378314]; urethane [PMID 28818685]; valproic acid [PMID 15901671, 17963808, 23179753, 23527032, 24896083, 25979313 and 4 more].
ACTA2 is affected by vorinostat [PMID 20543569]; zileuton [PMID 27697457]; zoledronic acid [PMID 28871336].
ACTA2 is in a complex with AHR; MRTFA; RORA.